Caption: While 18W has not been linked to the Rho pathway during the development of the ventral furrow and posterior midgut, it does appear to negatively regulate RhoGAPs during salivary gland invagination.
Paper: 18 wheeler Regulates Apical Constriction of Salivary Gland Cells via the Rho-GTPase Signaling Pathway. Tereza Kolesnikov, et al. Dev Biol. ;307(1):53-61. PMC1986755, F7
Pathway figure: 18 wheeler Regulates Apical Constriction of Salivary Gland Cells via the Rho-GTPase Signaling Pathway
